(R)-pantothenate biosynthesis in Desulfovibrio desulfuricans (strain ATCC 27774 / DSM 6949 / MB)

Class: Cofactor biosynthesis

Sub-pathway: beta-alanine from L-aspartate
Step 1 of 1: Aspartate 1-decarboxylase, gene panD (Ddes_0982), UniProt B8IZG2, EC 4.1.1.11
  L-aspartate + H(+) = beta-alanine + CO2 [RHEA:19497]
  Cofactors: pyruvate
  Location: Cytoplasm
  Function: Catalyzes the pyruvoyl-dependent decarboxylation of aspartate to produce beta-alanine.
  Evidence for the pathway: by sequence model

Sub-pathway: (R)-pantothenate from (R)-pantoate and beta-alanine
Step 1 of 1: Pantothenate synthetase, gene panC (Ddes_2286), UniProt B8J4Q1, EC 6.3.2.1
  (R)-pantoate + beta-alanine + ATP = (R)-pantothenate + AMP + diphosphate + H(+) [RHEA:10912]
  Location: Cytoplasm
  Evidence for the pathway: by sequence model
